Caption: Mechanisms of action of HDPs: (a) direct killing of the bacteria, (b) immunomodulation. In (a), as indicated on the left, HDPs can translocate through the bacterial membrane to reach inner targets, such as (i) DNA, (ii) RNA or (iii) interfere with biosynthetic reactions by binding to proteins or substrates. The inset schematically shows peptidoglycan biosynthesis in S. aureus. HDPs can interfere at different points in this pathway. In (a), on the right, direct killing through membrane perturbation is shown. The specific mechanisms here are: (iv) barrel stave, (v) toroidal or (vi) carpet or detergent-like pore formation, which lead to cell lysis. In (b), intracellular uptake occurs either through G protein-coupled receptors (GPCRs) (yellow) or direct translocation []. Once inside, HDPs can function in a myriad of ways: (i) wound healing, (ii) recruitment and polarization of T cells, (iii) promotion of neutrophil extracellular trap (NET) release, (iv) differentiation of dendritic cells, (v) phagocytosis, (vi) modulation of the host microbiome, (vii) induction of chemokines (blue), which leads to the recruitment of monocytes (grey) and macrophages (purple), (viii) neutralization of lipopolysaccharide (LPS), (ix) induction of anti-inflammatory cytokines and (x) suppression of LPS-induced pro-inflammatory cytokines.
Paper: Host Defense Peptides: Dual Antimicrobial and Immunomodulatory Action. Matthew Drayton, et al. Int J Mol Sci. 2021 Oct;22(20):11172. PMC8538224, F3
Pathway figure: Host Defense Peptides: Dual Antimicrobial and Immunomodulatory Action
